N(6)-(ADP-D-ribosyl)-L-lysyl-[protein] + H2O = ADP-D-ribose + L-lysyl-[protein]
Rhea reaction RHEA:58244

Left side:
- N(6)-(ADP-D-ribosyl)-L-lysyl-[protein]: GENERIC:15088; reactive part N(6)-(ADP-D-ribosyl)-L-lysine residue (CHEBI:142515)
- H2O [water]: CHEBI:15377; formula H2O, charge 0; SMILES O
Right side:
- ADP-D-ribose [ADP-D-ribose(2−)]: CHEBI:57967; formula C15H21N5O14P2, charge -2; SMILES Nc1ncnc2c1ncn2[C@@H]1O[C@H](COP(=O)([O-])OP(=O)([O-])OC[C@H]2OC(O)[C@H](O)[C@@H]2O)[C@@H](O)[C@H]1O
- L-lysyl-[protein]: GENERIC:9752; reactive part L-lysine residue (CHEBI:29969)
Reaction SMILES (left to right): *N[C@@H](CCCC[NH2+]C1O[C@H](COP(=O)([O-])OP(=O)([O-])OC[C@H]2O[C@@H](N3C=NC4=C3N=CN=C4N)[C@H](O)[C@@H]2O)[C@@H](O)[C@H]1O)C(*)=O.[H]O[H]>>NC1=C2/N=C\N([C@@H]3O[C@H](COP(=O)([O-])OP(=O)([O-])OC[C@H]4OC(O)[C@H](O)[C@@H]4O)[C@@H](O)[C@H]3O)C2=NC=N1.*N[C@@H](CCCC[NH3+])C(*)=O
Status: approved, chemically balanced.

Literature: PMID:25043379
